L-leucine biosynthesis in Aeromonas hydrophila subsp. hydrophila (strain ATCC 7966 / DSM 30187 / BCRC 13018 / CCUG 14551 / JCM 1027 / KCTC 2358 / NCIMB 9240 / NCTC 8049)

Class: Amino-acid biosynthesis

Sub-pathway: L-leucine from 3-methyl-2-oxobutanoate
Step 1 of 4: 2-isopropylmalate synthase, gene leuA (AHA_0882), UniProt A0KGM9, EC 2.3.3.13
  3-methyl-2-oxobutanoate + acetyl-CoA + H2O = (2S)-2-isopropylmalate + CoA + H(+) [RHEA:21524]
  Cofactors: Mn(2+)
  Location: Cytoplasm
  Evidence for the pathway: by sequence model
Step 2 of 4: 3-isopropylmalate dehydratase large subunit, gene leuC (AHA_0880), UniProt A0KGM7, EC 4.2.1.33
  (2R,3S)-3-isopropylmalate = (2S)-2-isopropylmalate [RHEA:32287]
  Cofactors: [4Fe-4S] cluster
  Function: Catalyzes the isomerization between 2-isopropylmalate and 3-isopropylmalate, via the formation of 2-isopropylmaleate.
  Evidence for the pathway: by sequence model
Step 2 of 4: 3-isopropylmalate dehydratase small subunit, gene leuD (AHA_0879), UniProt A0KGM6, EC 4.2.1.33
  (2R,3S)-3-isopropylmalate = (2S)-2-isopropylmalate [RHEA:32287]
  Evidence for the pathway: by sequence model
